MNXR165889: mannitol dehydrogenase (cytochrome)

Reaction: 2 Fe(II)-[cytochrome c] + D-fructose = 2 Fe(III)-[cytochrome c] + D-mannitol
Not balanced or not checked.
Compounds:
- Fe(II)-[cytochrome c] (MNXM1090057; rheaG:10350)
- D-fructose (MNXM1363862; chebi:37721), C6H12O6, charge 0, SMILES OC[C@H]1OC(O)(CO)[C@@H](O)[C@@H]1O
- Fe(III)-[cytochrome c] (MNXM1090881; rheaG:14399)
- D-mannitol (MNXM1104590; chebi:16899), C6H14O6, charge 0, SMILES OC[C@@H](O)[C@@H](O)[C@H](O)[C@H](O)CO
EC numbers: 1.1.2.2 (mannitol dehydrogenase (cytochrome))

The same reaction in each source database:
- Rhea 17597: D-mannitol + 2 Fe(III)-[cytochrome c] = D-fructose + 2 Fe(II)-[cytochrome c] + 2 H(+)
